# Traf6 (TNF receptor-associated factor 6)

Organism: Mus musculus
Source: PhosphoSitePlus regulatory sites

Modified sites with a known effect (8):
- S13 phosphorylation: CENSCGSsQSSSDCC | function: intracellular localization | note: nuclear localization | PMID 27818144
- S46 phosphorylation: SASTGNLsSSFMEEI | function: ubiquitination | note: colon epithelia in?ammation | PMID 29563609
- S47 phosphorylation: ASTGNLSsSFMEEIQ | function: ubiquitination | note: colon epithelia in?ammation | PMID 29563609
- S48 phosphorylation: STGNLSSsFMEEIQG | function: ubiquitination | note: colon epithelia in?ammation | PMID 29563609
- T330 phosphorylation: ELTAKMEtQSMYVGE | function: intracellular localization | note: nuclear localization | PMID 27818144
- K461 ubiquitylation: HEEVMDAkPELLAFQ | process: signaling pathway regulation | note: important for ARC regulating TRAF6 Lys63-linked ubiquitination and the NF-kB signaling pathway | PMID 32816906
- T471 phosphorylation: LLAFQRPtIPRNPKG | function: ubiquitination; protein conformation | process: transcription, inhibited | note: prevent its oligomerization and autoubiquitination, inhibits LPS-stimulated transcription of Tnf and Il6 | PMID 25642822
- T494 phosphorylation: LEALRQGtFIKDDTL | function: ubiquitination; protein conformation | process: transcription, inhibited | note: prevent its oligomerization and autoubiquitination, inhibits LPS-stimulated transcription of Tnf and Il6 | PMID 25642822

Protein type: EC 6.3.2.-; Ligase; UBIQUITIN LIGASE; Ubiquitin conjugating system; Ubiquitin ligase
UniProt: P70196
